MNXR123124: UDP-4-amino-4-deoxy-L-arabinose formyltransferase

Reaction: a tetrahydrofolate + UDP-4-deoxy-4-formamido-beta-L-arabinose = UDP-4-amino-4-deoxy-beta-L-arabinose + an N10-formyltetrahydrofolate
Not balanced or not checked.
Compounds:
- a tetrahydrofolate (MNXM13027; metacycM:THF-GLU-N), C19H21N7O5*, charge -1, SMILES [*]C(=O)CC[C@H](NC(=O)C1=CC=C(NC[C@H]2CNC3=C(N2)C(=O)NC(N)=N3)C=C1)C(=O)[O-]
- UDP-4-deoxy-4-formamido-beta-L-arabinose (MNXM728269; chebi:58709), C15H21N3O16P2, charge -2, SMILES O=CN[C@H]1CO[C@H](OP(=O)([O-])OP(=O)([O-])OC[C@H]2O[C@@H](N3C=CC(=O)NC3=O)[C@H](O)[C@@H]2O)[C@H](O)[C@H]1O
- UDP-4-amino-4-deoxy-beta-L-arabinose (MNXM1786; chebi:58708), C14H22N3O15P2, charge -1, SMILES [NH3+][C@H]1CO[C@H](OP(=O)([O-])OP(=O)([O-])OC[C@H]2O[C@@H](N3C=CC(=O)NC3=O)[C@H](O)[C@@H]2O)[C@H](O)[C@H]1O
- an N10-formyltetrahydrofolate (MNXM8615; metacycM:FORMYL-THF-GLU-N), C20H21N7O6*, charge -1, SMILES [*]C(=O)CC[C@H](NC(=O)C1=CC=C(N(C=O)C[C@H]2CNC3=C(N2)C(=O)NC(N)=N3)C=C1)C(=O)[O-]
EC numbers: 2.1.2.13 (UDP-4-amino-4-deoxy-L-arabinose formyltransferase)

The same reaction in each source database:
- MetaCyc RXN0-1862: UDP-4-amino-4-deoxy-beta-L-arabinopyranose + an N10-formyltetrahydrofolate => UDP-4-deoxy-4-formamido-beta-L-arabinopyranose + a tetrahydrofolate + H+
- ModelSEED rxn41405: UDP-L-Ara4N + FORMYL-THF-GLU-N = H+ + UDP-L-Ara4FN + THF-GLU-N
